Reaction: Bathorhodopsin (MNXM735302) = Lumirhodopsin (MNXM735303)
Not balanced or not checked.
Compounds:
- Bathorhodopsin (MNXM735302; seedM:cpd03510), C20H28*, charge 0, SMILES [*]=C/C=C(C)/C=C/C=C(C)/C=C/C1=C(C)CCCC1(C)C
- Lumirhodopsin (MNXM735303; seedM:cpd03511), C20H28*, charge 0, SMILES [*]=C/C=C(C)/C=C/C=C(C)/C=C/C1=C(C)CCCC1(C)C

The same reaction in each source database:
- ModelSEED: Bathorhodopsin = Lumirhodopsin

Names: R05041

Source identifiers: ModelSEED rxn03415
MetaNetX MNXR153087
